Candidate Homo sapiens genes, from OCR of the figure and alias matching: SERPINA6, GBA3, HSD11B1, HSP90AA1, HSP90B1, TRAP1, HSP90AB1, HSPA1A, HSPA4, CNTN2

Caption: Schematic overview of glucocorticoid receptor (GR) signaling pathway. Glucocorticoids can bind to the GR and exert their effects by genomic (main pathway) and non‐genomic mechanisms. When inside the nucleus, the GR can cause either transactivation or transrepression of target genes. CBG, corticosteroid‐binding globulin; GRE, glucocorticoid response elements; hsp, heat shock protein; nGRE, negative glucocorticoid response elements; TF, transcription factors
Paper: Variation in glucocorticoid sensitivity and the relation with obesity. Robin Lengton, et al. Obes Rev. 2022 Mar;23(3):e13401. PMC9285588, F2
Pathway figure: Variation in glucocorticoid sensitivity and the relation with obesity
